Drug group: Alosetron
KEGG drug group DG00046

[Class]
* Gastrointestinal agent
* DG01489  5-HT3-receptor antagonist
* Metabolizing enzyme substrate
* DG01892  CYP1A2 substrate
* DG01642  CYP2C9 substrate
* DG01633  CYP3A/CYP3A4 substrate
* DG02913  CYP3A4 substrate

[Members]
* D07129  Alosetron (INN)
* D02829  Alosetron hydrochloride (USAN)  <US>

[Comment]
* ATC code: A03AE01
